Mrpl14 (MGI:MGI:1333864)
GO-CAM causal activity model. Organism: Mus musculus.

Other statements:
- Mrpl14 (located in mitochondrion (part of brain)) [high throughput direct assay: PMID 14651853]
- Mrpl14 (located in mitochondrion (part of heart)) [high throughput direct assay: PMID 14651853]
- Mrpl14 (located in mitochondrion (part of liver)) [high throughput direct assay: PMID 14651853]
- Mrpl14 (located in mitochondrion (part of metanephros)) [high throughput direct assay: PMID 14651853]
- Mrpl14 (located in mitochondrion) [high throughput direct assay: PMID 18614015]